The role of Rho GTPase/Rho kinase signaling pathway in regulation of actin cytoskeletal organization and cellular processes in smooth muscle and non-smooth muscle cells
Role of the Rho GTPase/Rho Kinase Signaling Pathway in Pathogenesis and Treatment of Glaucoma: Bench to Bedside Research. Ponugoti Vasantha Rao, et al. Exp Eye Res. ;158:23-32. PMC5332476, F1

Schematic illustration of the role of Rho GTPase/Rho kinase signaling pathway in regulation of actin cytoskeletal organization and cellular processes in smooth muscle and non-smooth muscle cells.

Automatic matches of the figure's words to Homo sapiens gene names (unchecked): LPA, RHOA, RHO, SRF
Automatic matches of the figure's words to Mus musculus gene names (unchecked): Rhoa, Rho, Srf
